# Flutamide Predicted Metabolism Pathway new (PW176051)

Organism: Homo sapiens
Category: Metabolic

## Description
Metabolites of Flutamide are predicted with biotransformer.

## Proteins
Cytochrome P450 3A4 (CYP3A4, P08684)

## Compounds and other labels in the diagram
Flutamide; Liver

## References
PMID 35536252